# Toluene-4-sulfonate + Oxygen <=> 4-Cresol + Sulfate
KEGG reaction R07663

Equation
Toluene-4-sulfonate + Oxygen <=> 4-Cresol + Sulfate

Compounds
- Oxygen (C00007, O2)
- Sulfate (C00059, H2SO4)
- 4-Cresol (C01468, C7H8O)
- Toluene-4-sulfonate (C06677, C7H8O3S)

Substrate-product pairs
- 4-Cresol / Toluene-4-sulfonate (RC01845)

Pathways
- Toluene degradation (map00623)
- Metabolic pathways (map01100)
- Microbial metabolism in diverse environments (map01120)

Enzymes
- (EC 1.14.13.-)

Comment
- toluene-4-sulfonate monooxygenase
- incomplete reaction (unidentified electron-donor)
